# Linezolid
KEGG compound C08146

[Properties]
  Formula: C16H20FN3O4
  Exact mass: 337.1438
  Mol weight: 337.35

[Comment]
  Same as: D00947

[Cross-references]
  CAS: 165800-03-3
  PubChem: 10346
  ChEBI: 181548 63607
  PDB-CCD: ZLD[PDBj]
  NIKKAJI: J709.722K
